EC 3.2.1.22: alpha-galactosidase (BRENDA) (part 1 of 19)
Reaction: Hydrolysis of terminal, non-reducing alpha-D-galactose residues in alpha-D-galactosides, including galactose oligosaccharides, galactomannans and galactolipids
Class: Hydrolases > Glycosylases > Glycosidases, i.e. enzymes that hydrolyse O- and S-glycosyl compounds
Synonyms: 1,6-alpha-D-galactoside galactohydrolase, a-galactosidase, Aga-F78, Aga-Y, AgaA, agaAJB13, AgaB, AgaI, AGal, AgalB, Agalsidase alfa, AglA, AglC, AkalphaGal, alkaline alpha-gal form 1, alkaline alpha-galactosidase, alkaline alpha-galactosidase form 1, alpha-D-galactopyranoside galactohydrolase, alpha-D-galactosidase, Alpha-D-galactoside galactohydrolase, alpha-Gal, alpha-Gal A, alpha-Gal II, alpha-Gal III, alpha-gal1, alpha-galactosidase, alpha-galactosidase 1, alpha-galactosidase 2, alpha-galactosidase 3, alpha-galactosidase A, alpha-galactosidase AgaA A355E, alpha-galactosidase AgaB, alpha-galactosidase I, alpha-galactosidase II, alpha-galactosidase III, alpha-galactoside galactohydrolase, alphaGal1, ATSIP2, E1 alpha-galactosidase, E2 alpha-galactosidase, E3 alpha-galactosidase, Gal36, GALA, galA17, GalS, GH36 alpha-galactosidase, GH97b, GLA, LaMel36A, Mel4A, MelA, melibiase, retaining alpha-galactosidase, ScAGal, Tm GalA, TmGalA, TnGalA
KEGG pathways: Biosynthesis of secondary metabolites; Galactose metabolism; Glycerolipid metabolism; Glycosphingolipid biosynthesis - globo and isoglobo series; Sphingolipid metabolism; Starch and sucrose metabolism
MetaCyc pathways: lactose degradation III; melibiose degradation; stachyose degradation; sucrose degradation III (sucrose invertase); sucrose degradation V (sucrose alpha-glucosidase)
BRENDA pathways: metabolism of disaccharids

Protein:
- Lupinus angustifolius, Homo sapiens, Rattus norvegicus, Acer pseudoplatanus, Aspergillus niger, Aspergillus paxillus, Bos taurus, Brassica oleracea, Cajanus indicus, Calvatia cyanthiformis, Canavalia ensiformis, Citrullus lanatus subsp. vulgaris, Cyamopsis tetragonoloba, Epidinium ecaudatum, Escherichia coli, Eudiplodinium maggii, Helianthus annuus, Helix pomatia, Hordeum sp., Klebsiella aerogenes, Medicago sativa, Melolontha melolontha, Ophryoscolex caudatus, Phaseolus vulgaris, Pisum sativum, Plantago ovata, Polyplastron multivesiculatum, Prunus dulcis, Raphanus sativus, Ricinus communis, Spinacia oleracea, Streptococcus equinus, Streptococcus pneumoniae, Streptomyces olivaceus, Sus scrofa, Trigonella foenum-graecum, Triticum sp., Tritrichomonas suis, Umbelopsis vinacea, Vicia dumetorum, Vicia faba, Vicia sativa, Vigna radiata var. radiata, Circinella muscae, Trametes cinnabarina, Coffea sp., Acremonium chrysogenum, Vonarxula javanica, Lens culinaris, Monascus pilosus, Cocos nucifera, Limosilactobacillus fermentum, Bacteroides ovatus, Aspergillus tamarii, Solanum lycopersicum, Cucurbita pepo, Poterioochromonas malhamensis, Stachys affinis, Cucumis sativus, Geobacillus stearothermophilus, Trifolium repens, Saccharomyces pastorianus, Dictyostelium discoideum, Bacillus sp. (in: Bacteria), Micrococcus sp., Mus musculus, Penicillium duponti, Streptomyces olivaceus 9917S2, Athelia rolfsii, Phanerodontia chrysosporium, Thermotoga maritima, Corynebacterium murisepticum, Aspergillus nidulans, Phlebia radiata, Ganoderma lucidum, Bifidobacterium breve, Bifidobacterium breve 203, Aspergillus flavipes, Spodoptera frugiperda, Tenebrio molitor, Haliotis corrugata, Caldanaerobius polysaccharolyticus, Oryza sativa, Glycine max, Carica papaya, Thermomyces lanuginosus, Thermomyces lanuginosus CBS 395.62/b, Geobacillus stearothermophilus NCIM 5146, Bifidobacterium animalis subsp. lactis, Bifidobacterium animalis subsp. lactis LAFTI B94, Bifidobacterium longum, Bifidobacterium longum LAFTI Bl536, Streptococcus thermophilus, Streptococcus thermophilus St1342, Pleurotus floridanus, Aspergillus terreus, Penicillium griseoroseum, Talaromyces flavus, Talaromyces flavus CCF2686, Aspergillus sp., Bifidobacterium adolescentis, Geobacillus stearothermophilus NCIM-5146, Absidia sp. (in: Fungi), Absidia sp. (in: Fungi) WL511, Streptomyces griseoloalbus, Penicillium canescens, Aspergillus oryzae, no activity in Thalassobius aestuarii, no activity in Thalassobius aestuarii JC2049, no activity in Thalassobius gelatinovorus, no activity in Thalassobius gelatinovorus IAM 12617, no activity in Thalassobius mediterraneus, no activity in Thalassobius mediterraneus XSM19, Debaryomyces hansenii, Debaryomyces hansenii UFV-1, Tachigali multijuga, Humicola lutea, Aspergillus niger M47, Penicillium chrysogenum, Penicillium chrysogenum LN33, Coffea arabica, Flavobacterium sp., Citrobacter freundii, Bispora sp., Priestia megaterium, Rasamsonia emersonii, Arabidopsis thaliana, Fusarium solani, Acinetobacter sp., Diehliomyces microsporus, Streptomyces coelicolor, Penicillium chrysogenum sp. 23, Pseudoalteromonas sp. KMM 701, Bifidobacterium longum subsp. Longum, Bifidobacterium longum subsp. Longum JCM7052 [Plant 1982, Kusiak 1978a, Barranger 1978, Brady 1967, Mae Wan Ho 1973, Mapes 1972, Rietra 1972, Poulos 1978, Dey 1972, Crueger 1984, McCleary 1988, Mitsutomi 1985, Kuo 1983, Zaprometova 1988, Nagao 1988, Shibuya 1997, Cavazzoni 1987, Corchete 1987, Wong 1986, Balasubramaniam 1986, Dey 1983, Mujer 1984, Schuler 1985, Gheradini 1985, Mitsutomi 1984]
- further papers [Dey 1986, Ohtakara 1984, Civas 1984a, Civas 1984b, Pressey 1984, Gaudreault 1983, Scram 1981, Dey 1981b, Bishop 1981, Ueno 1980, Smart 1980, Pederson 1980, Dean 1979a, Dean 1979b, Dean 1979c, Salvayre 1979, Itoh 1979, Williams 1978, Lazo 1978, Bishop.D.F.; Sweely 1978, Kusiak 1978b, Williams 1977, Adya 1977, Kilpatrick D.C.; Stirling 1976, Akiba 1976]
- further papers [Lusis 1976, Kawamura 1976, Wiley 1976, Oishi 1976, Dey 1994, Dey 1974, Beutler 1972, Kaji 1972, Malhotra 1967, Dhar 1994, Kase 1998, Rosenow 1999, Brumer III 1999a, Liebl 1998, Ishii 1993, Garro 1993, Nadkarni 1992, Coppola 1994, Rios 1993, Ioannou 1992, Zaprometova 1990, Shibuya 1999, Prendecka 2003, Ishii 2000, Kase 2000]
- further papers [Sripuan 2003, Xiao 2000, Ozsoy 2003, Grossmann 2001, Kusumoto 2000, Ademark 2001, King 2002, Fujimoto 2003, Guimaraes 2001, Chen 2000a, Chen 2000b, Ishii 2004, Soh 2006, Yasuda 2004, Ishii 2007, Rezessy-Szabo 2007a, Gote 2007, Donkor 2007, Ramalingam 2007, Falkoski 2006, Simerska 2007, Waghmare 2007, Holt 2008, Gote 2006, Li 2006]
- further papers [Anisha 2007, Anisha 2008, Oh 2008, Sinitsyna 2008, Hamanaka 2008, Dhananjay 2008, Park 2009, Lee 2007, Viana 2009, Sugawara 2008, Dhananjay 2009, Fialho 2008, Celem 2008, Spasova 2009, Aleksieva 2010, Yan 2010, Lee 2009, Ganesan 2010, Hu 2009, Ferreira 2011, Zhou 2010, Chakladar 2011, Wang 2010, Nakai 2010, Darmoise 2010]
- further papers [Shankar 2011, Patil 2010, Simila 2010, Tsukimura 2011, Peters 2010, Daitx 2012, Dedieu 2013, Keegstra 1970, Rezessy-Szabo 2007b, E 2015, Yang 2015, Solaiman 2018, Yakimova 2017, Baffa Junior 2018, Golotin 2016, Sasaki 2021]

References:
[Plant 1982] Plant, A.R.; Moore, K.G. alpha-D-Mannosidase and alpha-D-galactosidase from protein bodies of Lupinus angustifolius cotyledons (1982), Phytochemistry, 21, 985-989.
[Kusiak 1978a] Kusiak, J.W.; Quirk, J.M.; Brady, R.O. Ceramide trihexosidase from human placenta (1978), Methods Enzymol., 50, 533-537.
[Barranger 1978] Barranger, J.A.; Pentchev, P.G.; Furbish, F.S. Studies of lysosomal function: I. Metabolism of some complex lipids by isolated hepatocytes and Kupffer cells (1978), Biochem. Biophys. Res. Commun., 83, 1055-1060.
[Brady 1967] Brady, R.O.; Gal, A.E.; Bradley, R.M.; Martensson, E. The metabolism of ceramide trihexosides. I. Purification and properties of an enzyme that cleaves the terminal galactose molecule of galactosylgalactosylglucosylceramide (1967), J. Biol. Chem., 242, 1021-1026.
[Mae Wan Ho 1973] Mae Wan Ho Hydrolysis of ceramide trihexoside by a specific alpha-galactosidase from human liver (1973), Biochem. J., 133, 1-10.
[Mapes 1972] Mapes, C.A.; Sweeley, C.C. Substrate specificity of ceramide trihexosidase (1972), FEBS Lett., 25, 279-281.
[Rietra 1972] Rietra, P.J.G.M.; Tager, J.M.; Borst, P. Detection and properties of an acid alpha-galactosidase (ceramidetrihexosidase) in normal human urine (1972), Biochim. Biophys. Acta, 279, 436-445.
[Poulos 1978] Poulos, A.; Beckman, K. Trihexosylceramide alpha-galactosidase of human leucocytes (1978), Clin. Chim. Acta, 89, 35-45.
[Dey 1972] Dey, P.M.; Pridham, J.B. Biochemistry of alpha-galactosidases (1972), Adv. Enzymol. Relat. Areas Mol. Biol., 36, 91-130.
[Crueger 1984] Crueger, A.; Crueger, W. Carbohydrates (1984), Biotechnology (Kieslich, K. , ed. ) Verlag Chemie, Weinheim, 6A, 421-457.
[McCleary 1988] McCleary, B.V. alpha-D-Galactosidase from lucerne and guar seed (1988), Methods Enzymol., 160, 627-632.
[Mitsutomi 1985] Mitsutomi, M.; Uchida, Y.; Ohtakara, A. Immobilization of thermostable alpha-galactosidase from Pycnoporus cinnabarinus on chitin and some properties of the immobilized enzyme (1985), J. Ferment. Technol., 63, 325-329.
[Kuo 1983] Kuo, J.Y.; Goldstein, J. alpha-D-Galactosidase immobilized on a soluble polymer (1983), Enzyme Microb. Technol., 5, 285-290.
[Zaprometova 1988] Zaprometova, O.M.; Ulezlo, I.V. Isolation and purification af a mold alpha-Galactosidase (1988), Biotechnol. Appl. Biochem., 10, 232-241.
[Nagao 1988] Nagao, Y.; Nakada, T.; Imoto, M.; Shimamoto, T.; Sakai, S.; Tsuda, M.; Tsuchiya, T. Purification and analysis of the structure of alpha-galactosidase from Escherichia coli (1988), Biochem. Biophys. Res. Commun., 1, 236-241.
[Shibuya 1997] Shibuya, H.; Kobayashi, H.; Sato, T.; Kim, W.S.; Yoshida, S.; Kaneko, S.; Kasamo, K.; Kusakabe, I. Purification, characterization and cDNA cloning of a novel alpha-Galactosidase from Mortierella vinacea (1997), Biosci. Biotechnol. Biochem., 61, 592-598.
[Cavazzoni 1987] Cavazzoni, V.; Adami, A.; Craveri, R. alpha-Galactosidase from yeast Candida javanica (1987), Appl. Microbiol. Biotechnol., 26, 555-559.
[Corchete 1987] Corchete, M.P.; Guerra, H. alpha- and beta-Galactosidase activities in protein bodies and cell walls of lentil seed cotyledons (1987), Phytochemistry, 26, 927-932.
[Wong 1986] Wong, H.C.; Hu, C.A.; Yeh, H.L.; Su, W.; Lu, H.C.; Lin, C.F. Production, purification and characterization of alpha-galactosidase from Monascus pilosus (1986), Appl. Environ. Microbiol., 52, 1147-152.
[Balasubramaniam 1986] Balasubramaniam, K.; Mathew, C.D. Purification of alpha-galactosidase from coconut (1986), Phytochemistry, 25, 1819-1821.
[Dey 1983] Dey, P.M.; Campillo, E.M.D.; Lezica R.P. Characterization of a glycoprotein alpha-Galactosidase from lentil seeds (Lens culinaris) (1983), J. Biol. Chem., 258, 923-929.
[Mujer 1984] Mujer, C.V.; Ramirez, D.A.; Mendoza, E.M.T. Coconut alpha-D-galactosidase isoenzymes: isolation, purification and characterization (1984), Phytochemistry, 23, 1251-1254.
[Schuler 1985] Schuler, R.; Mudgett, R.E.; Mahoney, R.R. Kinetic properties of alpha-D-Galactosidase from Lactobacillus fermenti (1985), Enzyme Microb. Technol., 7, 207-211.
[Gheradini 1985] Gheradini, F.; Babcock, M.; Salyers, A.A. Purification and characterization of two alpha-galactosidases associated with catabolism of guar gum and other alpha-galactosides by Bacteroides ovatus (1985), J. Bacteriol., 161, 500-506.
[Mitsutomi 1984] Mitsutomi, M.; Ohtakara, A. A simplified procedure for purification and crystallization of thermostable alpha-galactosidase from Pycnoporus cinnabarinus (1984), Agric. Biol. Chem., 48, 3153-3155.
[Dey 1986] Dey, P.M.; Naik, S.; Pridham, J.B. Properties of alpha-galactosidase II2 from Vicia faba seeds (1986), Planta, 167, 114-118.
[Ohtakara 1984] Ohtakara, A.; Mitsutomi, M.; Uchida, Y. Purification and enzymatic properties of alpha-galactosidase from Pycnoporus cinnabarinus (1984), Agric. Biol. Chem., 48, 1319-1327.
[Civas 1984a] Civas, A.; Eberhard, R.; Le Dizet, P.; Petek, F. Glycosidases induced in Aspergillus tamarii. Secreted alpha-D-galactosidase and beta-D-mannase (1984), Biochem. J., 219, 857-863.
[Civas 1984b] Civas, A.; Eberhard, R.; Le Dizet, P.; Petek, F. Glycosidases induced in Aspergillus tamarii. Mycelial alpha-D-galactosidass (1984), Biochem. J., 219, 849-855.
[Pressey 1984] Pressey, R. Tomato alpha-Galactosidases: conversion of human type B erythrocytes to type O (1984), Phytochemistry, 23, 55-58.
[Gaudreault 1983] Gaudreault, P.R.; Webb, J.A. Partial purification and properties of an alkaline alpha-galactosidase from mature leaves of Cucurbita pepo (1983), Plant Physiol., 71, 662-668.
[Scram 1981] Scram, A.W.; Tager, J.M. The specificity of lysosomal hydrolases: human alpha-Galactosidas isoenzymes (1981), Trends Biochem. Sci., 6, 328-330.
[Dey 1981b] Dey, P.M.; Kaus, H. alpha-Galactosidase of Proterioochromonas malhamensis (1981), Phytochemistry, 20, 45-48.
[Bishop 1981] Bishop, D.F.; Desnick, R.F. Affinity purification of alpha-galactosidase A from human spleen, placenta, and plasma with elemination of pyrogene contamination (1981), J. Biol. Chem., 256, 1307-1316.
[Ueno 1980] Ueno, Y.; Ikami, T.; Yamauchi, R.; Kato, K. Purification and some properties of alpha-galactosidase from tubers of Stachys affinis (1980), Agric. Biol. Chem., 44, 2623-2629.
[Smart 1980] Smart, E.L.; Pharr, D.M. Characterization of alpha-Galactosidas from cucumber leaves (1980), Plant Physiol., 66, 731-734.
[Pederson 1980] Pederson, D.M.; Goodman, R. Isozymes of alpha-Galactosidas from Bacillus stearothermophilus (1980), Can. J. Microbiol., 26, 978-984.
[Dean 1979a] Dean, K.J.; Sweeley, C.C. Studies on human liver alpha-galactosidase. I Purification of alpha-Galactosidas A and its enzymatic properties with glycolipid and oligosaccharide substrates (1979), J. Biol. Chem., 254, 9994-10000.
[Dean 1979b] Dean, K.J.; Sweeley, C.C. Studies on human liver alpha-galactosidase. II Purification and enzymatic properties of alpha-Galactosidas B (alpha-N-acetylgalactosaminidase) (1979), J. Biol. Chem., 254, 10001-10005.
[Dean 1979c] Dean, K.J.; Sweeley, C.C. Studies on human liver alpha-galactosidases. III. Partial characterization of carbohydrate-binding specificities (1979), J. Biol. Chem., 254, 10006-10010.
[Salvayre 1979] Salvayre, R.; Maret, A.; Negre, A.; Douste-Blazy, L. Properties of multiple molecular forms of alpha-galactosidase and alpha-N-acetylgalactosaminidase from normal and fabry leukocytes (1979), Eur. J. Biochem., 100, 377-383.
[Itoh 1979] Itoh, T.; Shimura, S.; Adachi, S. alpha-galactosidase from alfalfa seeds (Medicago, sativa L.) (1979), Agric. Biol. Chem., 43, 1499-1504.
[Williams 1978] Williams, J.; Villaroya H.; Petek, F. alpha-Galactosidases II, III and IV from seeds of Trifolium repens (1978), Biochem. J., 175, 1069-1077.
[Lazo 1978] Lazo, P.S.; Ochoa, A.G.; Gascon, S. alpha-Galactosidase (melibiase) from Saccharomyces carlsbergensis: structural and kinetic properties (1978), Arch. Biochem. Biophys., 191, 316-324.
[Bishop.D.F.; Sweely 1978] Bishop.D.F.; Sweely, C.C. Plasma alpha-galactosidase A: properties and comparisons with tissue alpha-Galactosidas (1978), Biochim. Biophys. Acta, 525, 399-409.
[Kusiak 1978b] Kusiak, J.W.; Quirk, J.M.; Brady, R.O. Purification and properties of the two major isozymes of alpha-galactosidase from human placenta (1978), J. Biol. Chem., 253, 184-190.
[Williams 1977] Williams, J.; Villarroya, H.; Petek, F. Purification and properties of an alpha-D-galactoside galactohydrolase from seeds of Trifolium repens (white clover) (1977), Biochem. J., 161, 509-515.
[Adya 1977] Adya, S.; Elbein, A.D. Glycoprotein enzymes secreted by Aspergillus niger: purification and properties of alpha-galactosidase (1977), J. Bacteriol., 129, 850-856.
[Kilpatrick D.C.; Stirling 1976] Kilpatrick D.C.; Stirling, J.L. Properties and developmental regulation of an alpha-galactosidase from Dictyostelium discoideum (1976), Biochem. J., 158, 409-417.
[Akiba 1976] Akiba, T.; Horikoshi, K. Properties of alpha-galactosidases of alkalophilic bacteria (1976), Agric. Biol. Chem., 40, 1851-1855.
[Lusis 1976] Lusis, A.J.; Paigen, K. Properties of mouse alpha-galactosidase (1976), Biochim. Biophys. Acta, 437, 487-497.
[Kawamura 1976] Kawamura, S.; Kasai, T.; Tanusi, S. Purification ans properties of alpha-galactosidase from Escherichia coli subsp. communior IAM 1272 (1976), Agric. Biol. Chem., 40, 641-648.
[Wiley 1976] Wiley, J. Study of an intracellular alpha-Galactosidase from the thermophilic fungus Penicillium duponti (1976), Biotechnol. Bioeng., 18, 581-585.
[Oishi 1976] Oishi, K.; Aida, K. Some kinetic properties of alpha-D-Galactosidas from Streptomyces 9917S2 (1976), Agric. Biol. Chem., 40, 57-65.
[Dey 1994] Dey, P.M.; Wallenfels, K. Isolation and characterization of alpha-Galactosidas from Lens esculanta (1994), Eur. J. Biochem., 50, 107-112.
[Dey 1974] Dey, P.M.; Dixon, M. Separation and properties of alpha-galactosidase and beta-galactosidase from Cajanus indicus (1974), Biochim. Biophys. Acta, 370, 296-275.
[Beutler 1972] Beutler, E.; Kuhl, W. Purification and properties of human alpha-galactosidases (1972), J. Biol. Chem., 247, 7195-7200.
[Kaji 1972] Kaji, A.; Yoshihara, O. Purification and properties of alpha-galactosidasr produced by Corticium rolfsii (1972), Agric. Biol. Chem., 36, 1335-1342.
[Malhotra 1967] Malhotra, O.P.; Dey.P.M. Purification and physical properties of sweet almond alpha Galactosidas (1967), Biochem. J., 103, 508-513.
[Dhar 1994] Dhar, M.; Mitra, M.; Hata, J.; Butnariu, O.; Smith, D. Purification and characterization of Phaseolus vulgaris alpha-D-galactosidasr isozymes (1994), Biochem. Mol. Biol. Int., 34, 1055-1062.
[Kase 1998] Kase, R.; Shimmoto, M.; Itoh, K.; Utsumi, K.; Kotani, M.; Taya, C.; Yonekawa, H.; Sakuraba, H. Immunohistochemical characterization of transgenic mice highly expressing human lysosomal alpha-Galactosidas (1998), Biochim. Biophys. Acta, 1406, 260-266.
[Rosenow 1999] Rosenow, C.; Maniar, M.; Trias, J. Regulation of the alpha-galactosidase activity in Streptococcus pneumoniae: characterization of the raffinose utilization system (1999), Genome Res., 9, 1189-1197.
[Brumer III 1999a] Brumer III, H.; Sims, P.F.G.; Sinnott.M.L. Lignocellulose degradation by Phanerochaete chrysosporium: purification and characterization of the main alpha-galactosidase (1999), Biochem. J., 339, 43-53.
[Liebl 1998] Liebl, W.; Wagner, B.; Schellhase, J. Properties of an alpha-Galactosidas, and structure of its gene galA, within an alpha- and beta-galactoside utilization gene cluster of the hyperthermophilic bacterium Thermotoga maritima (1998), Syst. Appl. Microbiol., 21, 1-11.
[Ishii 1993] Ishii, S.; Kase, R.; Sakuraba, H.; Suzuki, Y. Characterization of a mutant alpha-Galactosidas gene product for the late-onset cardiac form of fabry disease (1993), Biochem. Biophys. Res. Commun., 197, 1585-1589.
[Garro 1993] Garro, M.S.; De Giori, G.S.; De Valdez, G.F.; Oliver, G. Characterization of alpha-galactosidase from Lactobacillus fermentum (1993), J. Appl. Bacteriol., 75, 485-488.
[Nadkarni 1992] Nadkarni, M.A.; Nair, C.K.K.; Pandey, N.V.; Pradhan, D.S. Characterization of alpha-galactosidase from Corynebacterium muresepticum and mechanism of its induction (1992), J. Gen. Appl. Microbiol., 38, 23-34.
[Coppola 1994] Coppola, G.; Yan, Y.; Hantzopoulos, P.; Segura, E.; Stroh, J.G.; Calhoun, D.H. Characterization of glycosylated and catalytically active recombinant human alpha-galactosidase A using baculovirus vector (1994), Gene, 14, 197-203.
[Rios 1993] Rios, S.; Pedregosa, A.M.; Monistrol, I.F.; Laborda, F. Purification and molecular properties of an alpha-galactosidase synthesized and secreted by Aspergillus nidulans (1993), FEMS Microbiol. Lett., 112, 35-42.
[Ioannou 1992] Ioannou,Y.A.; Bishop, D.F.; Desnick, R.J. Overexpression of human alpha-galactosidase A results in its intracellular aggregation, crystallization in lysosomes, and selective secretion (1992), J. Cell Biol., 119, 1137-1150.
[Zaprometova 1990] Zaprometova, O.; Ulezlo, I.V.; Lakhtin, V.M. Structure and properties of a Cephalosporium acremonium alpha-galactosidase (1990), Glycoconj. J., 7, 287-300.
[Shibuya 1999] Shibuya, H.; Kobayashi, H.; Yoshida, S.; Kaneko, S.; Park, G.G.; Kusakabe, I. Purification and characterization of recombinant Mortierella vinacea alpha-galactosidase I and II expressed in Saccharomyces cerevisiae (1999), Biosci. Biotechnol. Biochem., 63, 1096-1099.
[Prendecka 2003] Prendecka, M.; Szyjka, K.; Rogalski, J. Purification and properties of alpha-galactosidase isozymes from Phlebia radiata (2003), Acta Microbiol. Pol., 52, 25-33.
[Ishii 2000] Ishii, S.; Suzuki, Y.; Fan, J.Q. Role of Ser-65 in the activity of alpha-galactosidase A: characterization of a point mutation (S65T) detected in a patient with Fabry disease (2000), Arch. Biochem. Biophys., 377, 228-233.
[Kase 2000] Kase, R.; Bierfreund, U.; Klein, A.; Kolter, T.; Utsumi, K.; Itoh, K.; Sandhoff, K.; Sakuraba, H. Characterization of two alpha-galactosidase mutants (Q279E and R301Q) found in an atypical variant of fabry disease (2000), Biochim. Biophys. Acta, 1501, 227-235.
[Sripuan 2003] Sripuan, T.; Aoki, K.; Yamamoto, K.; Tongkao, D.; Kumagai, H. Purification and characterization of thermostable alpha-galactosidase from Ganoderma lucidum (2003), Biosci. Biotechnol. Biochem., 67, 1485-1491.
[Xiao 2000] Xiao, M.; Tanaka, K.; Quian, X.M.; Yamamoto, K.; Kumagai, H. High-yield production and characterization of alpha-galactosidase from Bifidobacterium breve grown on raffinose (2000), Biotechnol. Lett., 22, 747-751.
[Ozsoy 2003] Ozsoy, N.; Berkkan, H. Production and characterization of alpha-galactosidase from Aspergillus flavipes (2003), Cell Biochem. Funct., 21, 387-389.
[Grossmann 2001] Grossmann, G.A.; Terra, W.R. alpha-Galactosidases from the larval midgut of Tenebrio molitor (coleoptera) and Spodoptera frugiperda (lepidoptera) (2001), Comp. Biochem. Physiol. B, 128, 109-122.
[Kusumoto 2000] Kusumoto, K.; Shirahata, S.; Kamei, Y. Purification and characterization of alpha-D-galactosidase produced by ADG cell line established from abalon digestive gland (2000), Cytotechnology, 33, 47-52.
[Ademark 2001] Ademark, P.; Larsson, M.; Tjerneld, F.; Stalbrand, H. Multiple alpha-galactosidases from Aspergillus niger: purification, characterization and substrate specificities (2001), Enzyme Microb. Technol., 29, 441-448.
[King 2002] King, M.R.; White, B.A.; Blaschek, H.P.; Chassy, B.M.; Mackie, R.I.; Cann, I.K.O. Purification and characterization of a thermostable alpha-galactosidase from Thermoanaerobacterium polysaccharolyticum (2002), J. Agric. Food Chem., 50, 5676-5682.
[Fujimoto 2003] Fujimoto, Z.; Kaneko, S.; Momma, M.; Kobayashi, H.; Mizuno, H. Crystal structure of rice alpha-galactosidase complexed with D-galactose (2003), J. Biol. Chem., 278, 20313-20318.
[Guimaraes 2001] Guimaraes, V.M.; Tavares de Rezende, S.; Moreira, M.A.; Goncalves de Barros, E.; Felix, C.R. Characterization of alpha-galactosidases from germinating soybean seed and their use for hydrolysis of oligosaccharides (2001), Phytochemistry, 58, 67-73.
[Chen 2000a] Chen, Y.; Jin, M.; Goodrich, L.; Smith, G.; Coppola, G.; Calhoun, D.H. Purification and characterization of human alpha-galactosidase A expressed in insect cells using a baculovirus vector (2000), Protein Expr. Purif., 20, 228-236.
[Chen 2000b] Chen, Y.; Jin, M.; Egborge, T.; Coppola, G.; Andre, J.; Calhoun, D.H. Expression and characterization of glycosylated and catalytically active recombinant human alpha-galactosidase A produced in Pichia pastoris (2000), Protein Expr. Purif., 20, 472-484.
[Ishii 2004] Ishii, S.; Yoshioka, H.; Mannen, K.; Kulkarni, A.B.; Fan, J.Q. Transgenic mouse expressing human mutant alpha-galactosidase A in an endogenous enzyme deficient background: a biochemical animal model for studying active-site specific chaperone therapy for Fabry disease (2004), Biochim. Biophys. Acta, 1690, 250-257.
[Soh 2006] Soh, C.P.; Ali, Z.M.; Lazan, H. Characterisation of an alpha-galactosidase with potential relevance to ripening related texture changes (2006), Phytochemistry, 67, 242-254.
[Yasuda 2004] Yasuda, K.; Chang, H.H.; Wu, H.L.; Ishii, S.; Fan, J.Q. Efficient and rapid purification of recombinant human alpha-galactosidase A by affinity column chromatography (2004), Protein Expr. Purif., 37, 499-506.
[Ishii 2007] Ishii, S.; Chang, H.H.; Kawasaki, K.; Yasuda, K.; Wu, H.L.; Garman, S.C.; Fan, J.Q. Mutant alpha-galactosidase A enzymes identified in Fabry disease patients with residual enzyme activity: biochemical characterization and restoration of normal intracellular processing by 1-deoxygalactonojirimycin (2007), Biochem. J., 406, 285-295.
[Rezessy-Szabo 2007a] Rezessy-Szabo, J.M.; Nguyen, Q.D.; Hoschke, A.; Braet, C.; Hajos, G.; Claeyssens, M. A novel thermostable alpha -galactosidase from the thermophilic fungus Thermomyces lanuginosus CBS 395.62/b: Purification and characterization (2007), Biochim. Biophys. Acta, 1770, 55-62.
[Gote 2007] Gote, M.M.; Khan, M.I.; Khire, J.M. Active site directed chemical modification of alpha-galactosidase from Bacillus stearothermophilus (NCIM 5146): Involvement of lysine, tryptophan and carboxylate residues in catalytic site (2007), Enzyme Microb. Technol., 40, 1312-1320.
[Donkor 2007] Donkor, O.N.; Henriksson, A.; Vasiljevic, T.; Shah, N.P. ?-Galactosidase and proteolytic activities of selected probiotic and dairy cultures in fermented soymilk (2007), Food Chem., 104, 10-20.
[Ramalingam 2007] Ramalingam, S.T.; Saraswathy, N.; Sadasivam, S.; Subha, K.; Poorani, N. Purification and properties of alpha-galactosidase from white-rot fungus Pleurotus florida (2007), Indian J. Biochem. Biophys., 44, 76-81.
[Falkoski 2006] Falkoski, D.L.; Guimaraes, V.M.; Callegari, C.M.; Reis, A.P.; de Barros, E.G.; de Rezende, S.T. Processing of soybean products by semipurified plant and microbial alpha-galactosidases (2006), J. Agric. Food Chem., 54, 10184-10190.
[Simerska 2007] Simerska, P.; Monti, D.; Cechova, I.; Pelantova, H.; Mackova, M.; Bezouska, K.; Riva, S.; Kren, V. Induction and characterization of an unusual alpha-D-galactosidase from Talaromyces flavus (2007), J. Biotechnol., 128, 61-71.
[Waghmare 2007] Waghmare, S.R.; Ghosh, J.S.; Govindwar, S.P. alpha-Galactosidase activity from Aspergillus species on melibiose (2007), J. Microb. World, 9, 218-222.
[Holt 2008] Holt, S.M.; Teresi, J.M.; Cote, G.L. Influence of alternansucrase-derived oligosaccharides and other carbohydrates on alpha-galactosidase and alpha-glucosidase activity in Bifidobacterium adolescentis (2008), Lett. Appl. Microbiol., 46, 73-79.
[Gote 2006] Gote, M.M.; Khan, M.I.; Gokhale, D.V.; Bastawde, K.B.; Khire, J.M. Purification, characterization and substrate specificity of thermostable alpha-galactosidase from Bacillus stearothermophilus (NCIM-5146) (2006), Process Biochem., 41, 1311-1317.
[Li 2006] Li, H.; Liang, W.Q.; Wang, Z.Y.; Luo, N.; Wu, X.Y.; Hu, J.M.; Lu, J.Q.; Zhang, X.Y.; Wu, P.C.; Liu, Y.H. Enhanced Production and Partial Characterization of Thermostable ?-galactosidase by Thermotolerant Absidia sp.WL511 in Solid-state Fermentation using Response Surface Methodology (2006), World J. Microbiol. Biotechnol., 22, 1-7.
[Anisha 2007] Anisha, G.S.; Prema, P. Production of ?-galactosidase by a novel actinomycete Streptomyces griseoloalbus and its application in soymilk hydrolysis (2007), World J. Microbiol. Biotechnol., 23, 859-864.
[Anisha 2008] Anisha, G.S.; John, R.P.; Prema, P.; Pandey, A. Investigation on alpha-galactosidase production by Streptomyces griseoloalbus in a forcefully aerated packed-bed bioreactor operating in solid-state fermentation condition (2008), Appl. Biochem. Biotechnol., 160, 421-427.
[Oh 2008] Oh, J.K.; Lee, J.Y.; Park, H.K.; Kho, H.S. alpha-Galactosidase activity in human saliva (2008), Arch. Oral Biol., 53, 842-848.
[Sinitsyna 2008] Sinitsyna, O.A.; Fedorova, E.A.; Vakar, I.M.; Kondratieva, E.G.; Rozhkova, A.M.; Sokolova, L.M.; Bubnova, T.M.; Okunev, O.N.; Chulkin, A.M.; Vinetsky, Y.P.; Sinitsyn, A.P. Isolation and characterization of extracellular alpha-galactosidases from Penicillium canescens (2008), Biochemistry (Moscow), 73, 97-106.
[Hamanaka 2008] Hamanaka, R.; Shinohara, T.; Yano, S.; Nakamura, M.; Yasuda, A.; Yokoyama, S.; Fan, J.Q.; Kawasaki, K.; Watanabe, M.; Ishii, S. Rescue of mutant alpha-galactosidase A in the endoplasmic reticulum by 1-deoxygalactonojirimycin leads to trafficking to lysosomes (2008), Biochim. Biophys. Acta, 1782, 408-413.
[Dhananjay 2008] Dhananjay, S.K.; Mulimani, V.H. Purification of alpha-galactosidase and invertase by three-phase partitioning from crude extract of Aspergillus oryzae (2008), Biotechnol. Lett., 30, 1565-1569.
[Park 2009] Park, J.Y.; Kim, G.H.; Kim, S.S.; Ko, J.M.; Lee, J.J.; Yoo, H.W. Effects of a chemical chaperone on genetic mutations in alpha-galactosidase A in Korean patients with Fabry disease (2009), Exp. Mol. Med., 41, 1-7.
[Lee 2007] Lee, O.O.; Tsoi, M.M.; Li, X.; Wong, P.K.; Qian, P.Y. Thalassococcus halodurans gen. nov., sp. nov., a novel halotolerant member of the Roseobacter clade isolated from the marine sponge Halichondria panicea at Friday Harbor, USA (2007), Int. J. Syst. Evol. Microbiol., 57, 1919-1924.
[Viana 2009] Viana, P.A.; de Rezende, S.T.; Passos, F.M.; Oliveira, J.S.; Teixeira, K.N.; Santos, A.M.; Bemquerer, M.P.; Rosa, J.C.; Santoro, M.M.; Guimaraes, V.M. Debaryomyces hansenii UFV-1 intracellular alpha-galactosidase characterization and comparative studies with the extracellular enzyme (2009), J. Agric. Food Chem., 57, 2515-2522.
[Sugawara 2008] Sugawara, K.; Ohno, K.; Saito, S.; Sakuraba, H. Structural characterization of mutant alpha-galactosidases causing Fabry disease (2008), J. Hum. Genet., 53, 812-824.
[Dhananjay 2009] Dhananjay, S.K.; Mulimani, V.H. Three-phase partitioning of alpha-galactosidase from fermented media of Aspergillus oryzae and comparison with conventional purification techniques (2009), J. Ind. Microbiol. Biotechnol., 36, 123-128.
[Fialho 2008] Fialho, L.d.S.; Guimaraes, V.M.; Callegari, C.M.; Reis, A.P.; Barbosa, D.S.; Borges, E.E.; Moreira, M.A.; de Rezende, S.T. Characterization and biotechnological application of an acid alpha-galactosidase from Tachigali multijuga Benth. seeds (2008), Phytochemistry, 69, 2579-2585.
[Celem 2008] Celem, E.B.; Onal, S. Purification of alpha-galactosidase by affinity precipitation with alginate (2008), Prep. Biochem. Biotechnol., 38, 348-357.
[Spasova 2009] Spasova, D.; Aleksieva, P.; Nacheva, L.; Kabaivanova, L.; Chernev, G.; Samuneva, B. Examination of Humicola lutea immobilized in sol-gel matrices: effective source of alpha-galactosidase (2009), Z. Naturforsch. C, 63, 893-897.
[Aleksieva 2010] Aleksieva, P.; Tchorbanov, B.; Nacheva, L. High-yield production of alpha-galactosidase excreted from Penicillium chrysogenum and Aspergillus niger (2010), Biotechnol. Biotechnol. Equip., 24, 1620-1623.
[Yan 2010] Yan, S.; Wu, G. Mutation patterns in human alpha-galactosidase A (2010), Mol. Divers., 14, 147-154.
[Lee 2009] Lee, R.H.; Hsu, J.H.; Huang, H.J.; Lo, S.F.; Chen, S.C. Alkaline alpha-galactosidase degrades thylakoid membranes in the chloroplast during leaf senescence in rice (2009), New Phytol., 184, 596-606.
[Ganesan 2010] Ganesan, M.; Madhukarrao, R.V.; Ramesh, N.G. Design and synthesis of new amino-modified iminocyclitols: selective inhibitors of alpha-galactosidase (2010), Org. Biomol. Chem., 8, 1527-1530.
[Hu 2009] Hu, L.; Meng, F.; Wang, S.; Sui, X.; Li, W.; Wei, Y.; Sun, J.; Zhang, Z. Changes in carbohydrate levels and their metabolic enzymes in leaves, phloem sap and mesocarp during cucumber (Cucumis sativus L.) fruit development (2009), Sci. Hortic., 121, 131-137.
[Ferreira 2011] Ferreira, J.G.; Reis, A.P.; Guimaraes, V.M.; Falkoski, D.L.; Fialho, L.d.a..S.; de Rezende, S.T. Purification and characterization of Aspergillus terreus alpha-galactosidases and their use for hydrolysis of soymilk oligosaccharides (2011), Appl. Biochem. Biotechnol., 164, 1111-1125.
[Zhou 2010] Zhou, J.; Shi, P.; Huang, H.; Cao, Y.; Meng, K.; Yang, P.; Zhang, R.; Chen, X.; Yao, B. A new beta-galactosidase from symbiotic Flavobacterium sp. TN17 reveals four residues essential for beta-galactosidase activity of gastrointestinal bacteria (2010), Appl. Microbiol. Biotechnol., 88, 1297-1309.
[Chakladar 2011] Chakladar, S.; Cheng, L.; Choi, M.; Liu, J.; Bennet, A.J. Mechanistic evaluation of MelA alpha-galactosidase from Citrobacter freundii: a family 4 glycosyl hydrolase in which oxidation is rate-limiting (2011), Biochemistry, 50, 4298-4308.
[Wang 2010] Wang, H.; Luo, H.; Li, J.; Bai, Y.; Huang, H.; Shi, P.; Fan, Y.; Yao, B. An alpha-galactosidase from an acidophilic Bispora sp. MEY-1 strain acts synergistically with beta-mannanase (2010), Biores. Technol., 101, 8376-8382.
[Nakai 2010] Nakai, H.; Baumann, M.J.; Petersen, B.O.; Westphal, Y.; Hachem, M.A.; Dilokpimol, A.; Duus, J.?.; Schols, H.A.; Svensson, B. Aspergillus nidulans alpha-galactosidase of glycoside hydrolase family 36 catalyses the formation of alpha-galacto-oligosaccharides by transglycosylation (2010), FEBS J., 277, 3538-3551.
[Darmoise 2010] Darmoise, A.; Teneberg, S.; Bouzonville, L.; Brady, R.O.; Beck, M.; Kaufmann, S.H.; Winau, F. Lysosomal alpha-galactosidase controls the generation of self lipid antigens for natural killer T cells (2010), Immunity, 33, 216-228.
[Shankar 2011] Shankar, S.K.; Kumar, S.K.; Mulimani, V.H. Calcium alginate entrapped preparation of alpha-galactosidase: its stability and application in hydrolysis of soymilk galactooligosaccharides (2011), J. Ind. Microbiol. Biotechnol., 38, 1399-1405.
[Patil 2010] Patil, A.G.; K, P.K.; Mulimani, V.H.; Veeranagouda, Y.; Lee, K. alpha-Galactosidase from Bacillus megaterium VHM1 and its application in removal of flatulence-causing factors from soymilk (2010), J. Microbiol. Biotechnol., 20, 1546-1554.
[Simila 2010] Simila, J.; Gernig, A.; Murray, P.; Fernandes, S.; Tuohy, M.G. Cloning and expression of a thermostable alpha-galactosidase from the thermophilic fungus Talaromyces emersonii in the methylotrophic yeast Pichia pastoris (2010), J. Microbiol. Biotechnol., 20, 1653-1663.
[Tsukimura 2011] Tsukimura, T.; Chiba, Y.; Ohno, K.; Saito, S.; Tajima, Y.; Sakuraba, H. Molecular mechanism for stabilization of a mutant alpha-galactosidase A involving M51I amino acid substitution by imino sugars (2011), Mol. Genet. Metab., 103, 26-32.
[Peters 2010] Peters, S.; Egert, A.; Stieger, B.; Keller, F. Functional identification of Arabidopsis ATSIP2 (At3g57520) as an alkaline alpha-galactosidase with a substrate specificity for raffinose and an apparent sink-specific expression pattern (2010), Plant Cell Physiol., 51, 1815-1819.
[Daitx 2012] Daitx, V.V.; Mezzalira, J.; Goldim, M.P.; Coelho, J.C. Comparison between alpha-galactosidase A activity in blood samples collected on filter paper, leukocytes and plasma (2012), Clin. Biochem., 45, 1233-1238.
[Dedieu 2013] Dedieu, L.; Serveau-Avesque, C.; Canaan, S. Identification of residues involved in substrate specificity and cytotoxicity of two closely related cutinases from Mycobacterium tuberculosis (2013), PLoS ONE, 8, e66913.
[Keegstra 1970] Keegstra, K.; Albersheim, P. The Involvement of glycosidases in the cell wall metabolism of suspension-cultured Acer pseudoplatanus cells (1970), Plant Physiol., 45, 675-678.
[Rezessy-Szabo 2007b] Rezessy-Szabo, J.M.; Nguyen, Q.D.; Hoschke, A.; Braet, C.; Hajos, G.; Claeyssens, M. A novel thermostable alpha-galactosidase from the thermophilic fungus Thermomyces lanuginosus CBS 395.62/b purification and characterization (2007), Biochim. Biophys. Acta, 1770, 55-62 .
[E 2015] E, S.; Potumarthi, R.; A, N.; Mangamoori, L. Purification and characterisation of intracellular alpha-galactosidases from Acinetobacter sp. (2015), 3 Biotech, 5, 925-932 .
[Yang 2015] Yang, D.; Tian, G.; Du, F.; Zhao, Y.; Zhao, L.; Wang, H.; Ng, T.B. A fungal alpha-galactosidase from Pseudobalsamia microspora capable of degrading raffinose family oligosaccharides (2015), Appl. Biochem. Biotechnol., 176, 2157-2169 .
[Solaiman 2018] Solaiman, D.; Ashby, R.; Aneja, K.; Crocker, N.; Liu, Y. Galacto-oligosaccharide hydrolysis by genetically-engineered alpha-galactosidase-producing Pseudomonas chlororaphis strains (2018), Biocatal. Agricult. Biotechnol., 13, 213-218 .
[Yakimova 2017] Yakimova, B.; Tchorbanov, B.; Stoineva, I. Alpha-galactosidase and invertase from Penicillium chrysogenum sp.23 Purification, characteristics and hydrolysis of raffinose (2017), Bulg. Chem. Commun., 49, 101-106 .
[Baffa Junior 2018] Baffa Junior, J.; Viana, P.; de Rezende, S.; Soares, N.; Guimaraes, V. Immobilization of an alpha-galactosidase from Debaryomyces hansenni UFV-1 in cellulose film and its application in oligosaccharides hydrolysis (2018), Food Bioprod. Process., 111, 30-36 .
[Golotin 2016] Golotin, V.A.; Balabanova, L.A.; Noskova, Y.A.; Slepchenko, L.V.; Bakunina, I.Y.; Vorobieva, N.S.; Terenteva, N.A.; Rasskazov, V.A. Optimization of cold-adapted alpha-galactosidase expression in Escherichia coli (2016), Protein Expr. Purif., 123, 14-18 .
[Sasaki 2021] Sasaki, Y.; Uchimura, Y.; Kitahara, K.; Fujita, K. Characterization of a GH36 alph-D-galactosidase associated with assimilation of gum arabic in Bifidobacterium longum subsp. longum JCM7052 (2021), J. Appl. Glycosci., 68, 47-52 .